Caption: Simplified schematic representation of NO, salicylic acid (SA), and jasmonic acid (JA) interactions during plant responses to biotic challenges. (1) S-nitrosylation of NON-EXPRESSER OF PATHOGENESIS-RELATED GENE1 (NPR1) at cys156 promotes its oligomerization and permanence in the cytosol. (2) NO stimulates SA biosynthesis. (3) Oligomeric NPR1 is denitrosylated following its interaction with SA receptors, which promotes the formation of monomeric NPR1. (4) Monomeric NPR1 translocates to the nucleus, where this protein binds TGA-class transcription factors, which subsequently activate promoters of SA-responsive genes. (5) NO also stimulates JA biosynthesis. (6) Cytosolic, oligomeric NPR1 represses JA-triggered responses. (7) At late stages of bacterial infection, S-nitrosylation of SA-binding protein 3 (SABP3) at cys280 represses its SA binding capacity, thereby promoting a negative feedback loop during the defense signaling pathway. Protein S-nitrosylation is represented by “–S–NO.”
Paper: Nitric oxide and phytohormone interactions: current status and perspectives. Luciano Freschi. Front Plant Sci. 2013;4:398. PMC3793198, F9
Pathway figure: Simplified schematic representation of NO, salicylic acid (SA), and jasmonic acid (JA) interactions during plant responses to biotic challenges
